Regulon: HutC regulon
Organism: Alteromonadales bacterium TW-7
Source: RegPrecise 3
Regulator type: Transcription factor
Size: 4 genes in 2 operons
Method: comparative genomics reconstruction; positions are relative to the first gene's start codon
Biological process: Histidine utilization
Effector: cis-Urocanic acid
Regulator family: GntR/Others
Regulator locus tag: ATW7_17848
Regulog: HutC - Alteromonadales

Regulated operons:
Operon hutI
  Site: CCTCTTGTATATACAAGATG at -69 (score 4.8)
  hutI (ATW7_17853): Imidazolonepropionase (EC 3.5.2.7)
Operon hutC-hutU-hutH
  Sites: CATCTTGTATATACAAGAGG at -71 (score 4.8); CACCTTGTATATACAACAGG at -28 (score 4.3)
  hutC (ATW7_17848): Histidine utilization repressor, GntR family
  hutU (ATW7_17843): Urocanate hydratase (EC 4.2.1.49)
  hutH (ATW7_17838): Histidine ammonia-lyase (EC 4.3.1.3)
